incomplete Freund's adjuvant
Sus scrofa, Comparative Toxicogenomics Database, MeSH C114843

Effects on cell and tissue processes:
- [TG protein co-treated with incomplete Freund's adjuvant co-treated with Freund's Adjuvant] results in increased astrocyte activation, in Frontal Lobe (PMID 30373627)
- [TG protein co-treated with incomplete Freund's adjuvant co-treated with Freund's Adjuvant] results in increased behavioral fear response (PMID 30373627)
- [TG protein co-treated with incomplete Freund's adjuvant co-treated with Freund's Adjuvant] results in increased leukocyte migration involved in immune response, in Thyroid Gland, Monocytes (PMID 30373627)
- [TG protein co-treated with incomplete Freund's adjuvant co-treated with Freund's Adjuvant] results in increased microglial cell activation, in Frontal Lobe (PMID 30373627)
- [TG protein co-treated with incomplete Freund's adjuvant co-treated with Freund's Adjuvant] results in decreased serotonin biosynthetic process, in Frontal Lobe (PMID 30373627)
